Organism: Homo sapiens
Source: Adhesome, mainclass

Members (17):
ACTN1, ARPC2, CFL1, CORO1B, CORO2A, CTTN, ENAH, FLNA, KEAP1, LASP1, MACF1, MARCKS, MYH9, NEXN, PFN1, SVIL, VASP

Category: Actin regulation